3-aminobenzamide
organism not stated, Comparative Toxicogenomics Database, MeSH C025160

3-aminobenzamide affects the localization of protein:
- ERCC6 (PMID 25440059)

3-aminobenzamide results in decreased activity of protein:
- PARP1 (PMID 12006805)

Effects on cell and tissue processes:
- 3-aminobenzamide results in decreased positive regulation of response to DNA damage stimulus (PMID 25440059)
